Pathway figure: RNA methylation in the development of muscle and fat in livestock
Paper: Research Progress on the Role of M6A in Regulating Economic Traits in Livestock. Tuanhui Ren, et al. Int J Mol Sci. 2024 Aug;25(15). PMC11313175, F2
Possible Homo sapiens genes, matched automatically to the figure's text: GADD45B, MEF2C, JAK1, TG, JAK2, STAT3, EBP

Caption: Mechanisms of RNA methylation in the development of muscle and fat in livestock. In myocytes, FTO increases the stability and expression of GADD45B mRNA by reducing the degree of m6A modification, thereby activating the p38MAPK pathway and promoting myoblast differentiation. METTL3, on the other hand, promotes the differentiation of goat skeletal muscle satellite cells by upregulating m6A levels and enhancing the expression of MEF2C. In adipocytes, FTO modulates the JAK2-STAT3-C/EBPβ signaling pathway through demethylation, which promotes the differentiation of porcine preadipocytes. The overexpression of FTO can also significantly increase the content of triacylglycerol (TG) in cells. Furthermore, FTO promotes the proliferation and differentiation of chicken preadipocytes by regulating the expression of CTNNB1. Silencing FTO significantly reduces the expression of PPARγ and C/EBPα, inhibiting the proliferation of porcine intramuscular preadipocytes. It may also be involved in the differentiation of porcine intramuscular preadipocytes through the Wnt/β-catenin pathway. In porcine BMSCs, the absence of METTL3 increases the stability of JAK1 mRNA, activating C/EBPβ through the JAK1-STAT5 signaling pathway, thereby inducing the differentiation of BMSCs into adipocytes. Red and blue dots represent states of hypermethylation and hypomethylation, respectively. Dashed lines represent potential regulatory mechanisms. Symbols: ↑ indicates upregulation; ↓ indicates downregulation
